quercetin 3,5-O-diglucoside (cpd25005) in ModelSEED biochemistry

formula C27H29O17, charge -1, mass 626.0; SMILES O=c1c(OC2O[C@H](CO)[C@@H](O)[C@H](O)[C@H]2O)c(-c2ccc(O)c(O)c2)oc2cc([O-])cc(OC3O[C@H](CO)C(O)[C@H](O)C3O)c12; InChIKey YOXWSUCVDVXAMX-LOZUMUMPSA-M

MetaCyc CPD-8009

Formed in:
- glucosyl 3-quercetin + UDP-GLUCOSE <=> UDP + H+ + quercetin 3,5-O-diglucoside (rxn24729, EC 2.4.1.-)
- UDP-glucose + glucosyl 3-quercetin <=> UDP + H+ + quercetin 3,5-O-diglucoside (rxn24730, EC 2.4.1.-)